Curated chemical-gene interactions, Comparative Toxicogenomics Database
Organism: Bos taurus

Interactions in context:
- [Copper binds to the compound] which binds to ALB protein (PMID 17784750)

Compound: Organic Chemicals (MeSH D009930)
